MNXR181614: alcohol dehydrogenase [NAD(P)+]

Reaction: H(+) (MNXM1) + dehydroabietadienal (MNXM734770) + NADPH (MNXM738702) = NADP(+) (MNXM5) + dehydroabietadienol (MNXM738350)
Mass and charge balanced.
EC numbers: 1.1.1.71 (alcohol dehydrogenase [NAD(P)(+)])

The same reaction in each source database:
- ModelSEED rxn36288 (alcohol dehydrogenase [NAD(P)+]; ALCOHOL-DEHYDROGENASE-NADP+-RXN.c.metaexp.CPD-8722_CPD-8724_NADP_NADPH; alcohol dehydrogenase [NAD(P)]; alcohol:NAD(P)+ oxidoreductase; aldehyde reductase (NADPH/NADH); retinal reductase): NADP + dehydroabietadienol = NADPH + H+ + dehydroabietadienal
